gabalid
Mus musculus, Comparative Toxicogenomics Database, MeSH C036611

Effects on cell and tissue processes:
- [Dronabinol affects lipid metabolic process] which results in decreased abundance of gabalid, in Brain Stem (PMID 29408467)
